Protein: H1-2 (H1.2 linker histone, cluster member)
Species: Homo sapiens
Database: PhosphoSitePlus regulatory sites
Protein type: DNA-binding
UniProt: P16403

Modified sites with a known effect (4):
- K34 monomethylation: KAGGTPRkASGPPVS | function: molecular association, regulation | note: increased interaction with NS2 | PMID 28392790
- K46 ubiquitylation: PVSELITkAVAASKE | domain Linker_histone | process: carcinogenesis, induced | PMID 30517763
- T146 phosphorylation: KKAAGGAtPKKSAKK | function: molecular association, regulation | process: cell cycle regulation; carcinogenesis, inhibited; cell growth, inhibited; apoptosis, induced; cell motility, inhibited; transcription, induced; transcription, altered | protein binding: p53 (disrupted) | PMID 22249259; 24601643; 28392790; 31032946
- T165 phosphorylation: AKKPAAAtVTKKVAK | process: cell growth, altered | PMID 24873882
